Pathway figure: Genotoxicity-Stimulated and CYLD-Driven Malignant Transformation
Paper: Genotoxicity-Stimulated and CYLD-Driven Malignant Transformation. Adnan Erol. Cancer Manag Res. 2022;14:2339-2356. PMC9362849, F1
Candidate Homo sapiens genes, from OCR of the figure and alias matching: OTULIN, SHARPIN, H2AX, ATM, SPATA2, TRADD, CYLD

Caption: Oxidative stress-induced DNA damage may stimulate the assembly of DNAPKsome formation and activation of Mps1, which phosphorylates c-Abl at Threonine 735 (T735), promoting its cytoplasmic translocation. c-Abl phosphorylates the Tyrosine 56 (Y56) in the PIM domain of OTULIN, disrupting its association with LUBAC. The released LUBAC interacts with SPATA2 and is involved in the TNF-R1-mediated signaling pathway, which could also be activated by oxidative stress. Oxidative stress may also directly activate ATM, which phosphorylate the scaffolding subunit of PP2A, PR65, at Serine 401 (S401). This phosphorylation disassembles the holoenzyme, causing the translocation of phosphorylated PR65 to the cytoplasm and retention of the catalytic subunit, PP2A(C), in the nucleus. P2A(C) interacts with and dephosphorylates γ-H2AX. In case of severe DNA damage, nuclear ATM activation may lead to the phosphorylation of c-Abl at S465, which may interfere with DNAPKsome formation and facilitate apoptotic processes.
